# alpha-Linolenic acid metabolism

Organism: Saccharomyces cerevisiae S288C
Source: YMDB

## Proteins
Acyl-coenzyme A oxidase (POX1, YGL205W, P13711); 3-ketoacyl-CoA thiolase, peroxisomal (POT1, YIL160C, P27796)

## Metabolites
Caprylic acid; octanoate; PC(14:0/16:0); PC(14:0/16:1(9Z)); PC(14:1(9Z)/16:1(9Z)); PC(16:0/16:0); PC(16:0/16:1(9Z)); PC(16:0/18:0); PC(16:0/18:1(9Z)); PC(16:1(9Z)/16:1(9Z)); PC(16:1(9Z)/18:1(9Z)); PC(18:0/18:0); PC(18:0/18:1(9Z)); PC(18:1(9Z)/18:1(9Z)); Octanoic acid